# AKR1C4
Organism: Homo sapiens
Identifier: P17516
Protein name: Aldo-keto reductase family 1 member C4

Regulation collected from pathway and interaction resources:
HNF4A (Hepatocyte nuclear factor 4-alpha) acts on AKR1C4 [SPIKE; PMID 11284743, 12220531]
HNF4G (Hepatocyte nuclear factor 4-gamma) acts on AKR1C4 [SPIKE; PMID 11284743, 12220531]
HNF1A (Hepatocyte nuclear factor 1-alpha) induces transcription of AKR1C4 [DoRothEA-A, ExTRI, GEREDB, HOCOMOCO, HTRI, HTRIdb, JASPAR, NTNU.Curated, ORegAnno, PAZAR, SIGNOR, TFactS, TRRUST, DoRothEA confidence A; PMID 11284743, 12220531, 2044952]
HNF4A (Hepatocyte nuclear factor 4-alpha) induces transcription of AKR1C4 [DoRothEA-A, GEREDB, HOCOMOCO, HTRI, HTRIdb, ORegAnno, PAZAR, SIGNOR, TFactS, TRRUST, DoRothEA confidence A; PMID 11284743, 12220531, 2044952]
HNF4G (Hepatocyte nuclear factor 4-gamma) induces transcription of AKR1C4 [DoRothEA-A, GEREDB, HOCOMOCO, HTRI, HTRIdb, SIGNOR, TFactS, TFe, TRRUST, DoRothEA confidence A; PMID 11284743, 12220531, 2044952]
HNF1B (Hepatocyte nuclear factor 1-beta) induces transcription of AKR1C4 [ExTRI, SIGNOR; PMID 12220531, 2044952]
E2F4 (Transcription factor E2F4) regulates transcription of AKR1C4 [HTRIdb; PMID 17531812]
NR1H3 (Oxysterols receptor LXR-alpha) induces transcription of AKR1C4 [ExTRI, HOCOMOCO, HTRI, HTRIdb, DoRothEA confidence C; PMID 18024509]
Transcription factors without a cited paper, each induces transcription of AKR1C4: NFE2L2 [KEGG-MEDICUS]
Small molecules without a cited paper, each acts on AKR1C4: 30323 [CancerDrugsDB]

Intercellular roles and location: intracellular